MNXR177672: RXN0-5098.c

Reaction: diphosphate + AMP + a [lipoyl-carrier protein] N6-octanoyl-L-lysine = ATP + Lipoyl-Protein + octanoate
Not balanced or not checked.
Compounds:
- diphosphate (MNXM11; chebi:33019), HO7P2, charge -3, SMILES [H]OP(=O)([O-])OP(=O)([O-])[O-]
- AMP (MNXM728294; chebi:456215), C10H12N5O7P, charge -2, SMILES NC1=NC=NC2=C1N=CN2[C@@H]1O[C@H](COP(=O)([O-])[O-])[C@@H](O)[C@H]1O
- a [lipoyl-carrier protein] N6-octanoyl-L-lysine (MNXM8958; metacycM:Octanoylated-domains), C14H26N2O2*2, charge 0, SMILES [*]N[C@@H](CCCCNC(=O)CCCCCCC)C([*])=O
- ATP (MNXM3; chebi:30616), C10H12N5O13P3, charge -4, SMILES NC1=NC=NC2=C1N=CN2[C@@H]1O[C@H](COP(=O)([O-])OP(=O)([O-])OP(=O)([O-])[O-])[C@@H](O)[C@H]1O
- Lipoyl-Protein (MNXM741257; seedM:cpd27417)
- octanoate (MNXM750; chebi:25646), C8H15O2, charge -1, SMILES CCCCCCCC(=O)[O-]

The same reaction in each source database:
- ModelSEED rxn26097 (RXN0-5098.c): ATP + octanoate + Lipoyl-Protein = PPi + AMP + Octanoylated-domains
